Organism: Homo sapiens

Regulation collected from pathway and interaction resources:
NDUFAF2 (NADH dehydrogenase [ubiquinone] 1 alpha subcomplex assembly factor 2) acts on [this gene product] [ACSN, IntAct; PMID 15526035, 16200211, 16218961, 17344420, 20025615, 20816094, 34819669]
FOXP3 (Forkhead box protein P3) regulates transcription of [this gene product] [HTRIdb; PMID 20554955]
Binding partners, no direction known: ELAC2 [HPRD, SPIKE; PMID 16169070]; PRKAB1 [HPRD, SPIKE; PMID 16169070]

Intercellular roles and location: intracellular

Target: NDUFA7
Identifier: O95182
Protein name: NADH dehydrogenase [ubiquinone] 1 alpha subcomplex subunit 7